MNXR196084: hydroxycinnamoyl-CoA:anthocyanidin 3,5-diglucoside 5-O-glucoside-6'''-O-hydroxycinnamoyltransferase

Reaction: (E)-caffeoyl-CoA + Pelargonin = Pelargonidin 3-glucoside 5-caffeoylglucoside + CoA
Mass and charge balanced.
EC numbers: 2.3.1.153 (anthocyanin 5-(6'''-hydroxycinnamoyltransferase))

The same reaction in each source database:
- ModelSEED rxn07720 (hydroxycinnamoyl-CoA:anthocyanidin 3,5-diglucoside 5-O-glucoside-6'''-O-hydroxycinnamoyltransferase; 5-O-glucoside-6'''-O-hydroxycinnamoyltransferase; R07930; hydroxycinnamoyl-CoA:anthocyanidin 3,5-diglucoside): Caffeoyl-CoA + Pelargonin = CoA + Pelargonidin 3-glucoside 5-caffeoylglucoside
- ModelSEED rxn24475 (RXN-7842.c): Caffeoyl-CoA + pelargonidin-3,5-diglucoside = CoA + pelargonidin-3,5-diglucoside-5-O-caffeoylglucoside
